Gibberellin biosynthesis: steps and enzymes across species

Class: Plant hormone biosynthesis. Curated in 17 organisms.

Members:
- Ent-kaur-16-ene synthase, chloroplastic (EC 4.2.3.19), 4 proteins: ent-copalyl diphosphate = ent-kaur-16-ene + diphosphate
- Ent-copalyl diphosphate synthase, chloroplastic (EC 5.5.1.13), 3 proteins: (2E,6E,10E)-geranylgeranyl diphosphate = ent-copalyl diphosphate
- Ent-kaurene oxidase (EC 1.14.14.86), 3 proteins: ent-kaur-16-ene + 3 reduced [NADPH--hemoprotein reductase] + 3 O2 = ent-kaur-16-en-19-oate + 3 oxidized [NADPH--hemoprotein reductase] + 4 H2O + 4 H(+); ent-kaur-16-ene + reduced [NADPH--hemoprotein reductase] + O2 = ent-kaur-16-en-19-ol + oxidized [NADPH--hemoprotein reductase] + H2O + H(+); ent-kaur-16-en-19-ol + reduced [NADPH--hemoprotein reductase] + O2 = ent-kaur-16-en-19-al + oxidized [NADPH--hemoprotein reductase] + 2 H2O + H(+); ent-kaur-16-en-19-al + reduced [NADPH--hemoprotein reductase] + O2 = ent-kaur-16-en-19-oate + oxidized [NADPH--hemoprotein reductase] + H2O + 2 H(+)
- Gibberellin 3-beta-dioxygenase 1 (EC 1.14.11.15), 3 proteins: gibberellin A20 + 2-oxoglutarate + O2 = gibberellin A1 + succinate + CO2
- Gibberellin 3-beta-dioxygenase 2 (EC 1.14.11.15), 2 proteins: gibberellin A20 + 2-oxoglutarate + O2 = gibberellin A1 + succinate + CO2
- Ent-kaurene synthase 1, chloroplastic (EC 4.2.3.19), 2 proteins: ent-copalyl diphosphate = ent-kaur-16-ene + diphosphate
- Ent-kaur-16-ene synthase (EC 4.2.3.19, 5.5.1.13), 2 proteins: ent-copalyl diphosphate = ent-kaur-16-ene + diphosphate; (2E,6E,10E)-geranylgeranyl diphosphate = ent-copalyl diphosphate
- Gibberellin 2-beta-dioxygenase 1 (EC 1.14.11.13), 2 proteins: gibberellin A1 + 2-oxoglutarate + O2 = gibberellin A8 + succinate + CO2
- Gibberellin 2-beta-dioxygenase 2 (EC 1.14.11.13), 2 proteins: gibberellin A1 + 2-oxoglutarate + O2 = gibberellin A8 + succinate + CO2
- Ent-kaurenoic acid oxidase 1 (EC 1.14.14.107), 2 proteins: ent-kaur-16-en-19-oate + 3 reduced [NADPH--hemoprotein reductase] + 3 O2 = gibberellin A12 + 3 oxidized [NADPH--hemoprotein reductase] + 4 H2O + 4 H(+); ent-kaur-16-en-19-oate + reduced [NADPH--hemoprotein reductase] + O2 = ent-7alpha-hydroxykaur-16-en-19-oate + oxidized [NADPH--hemoprotein reductase] + H2O + H(+); ent-7alpha-hydroxykaur-16-en-19-oate + reduced [NADPH--hemoprotein reductase] + O2 = gibberellin A12 aldehyde + oxidized [NADPH--hemoprotein reductase] + 2 H2O + H(+); gibberellin A12 aldehyde + reduced [NADPH--hemoprotein reductase] + O2 = gibberellin A12 + oxidized [NADPH--hemoprotein reductase] + H2O + 2 H(+)
- Ent-copalyl diphosphate synthase AN1, chloroplastic (EC 5.5.1.13), 1 protein: (2E,6E,10E)-geranylgeranyl diphosphate = ent-copalyl diphosphate
- Ent-copalyl diphosphate synthase 2, chloroplastic (EC 5.5.1.13), 1 protein: (2E,6E,10E)-geranylgeranyl diphosphate = ent-copalyl diphosphate
- Cytochrome P450 88A1 (EC 1.14.-.-), 1 protein
- Acyclic sesquiterpene synthase (EC 4.2.3.49, 4.2.3.26, 4.2.3.47, 4.2.3.19, 3.1.7.6, 3.1.7.11), 1 protein: (2E,6E)-farnesyl diphosphate = (E)-beta-farnesene + diphosphate; (2E,6E)-farnesyl diphosphate + H2O = (3R,6E)-nerolidol + diphosphate; (2E,6E)-farnesyl diphosphate + H2O = (2E,6E)-farnesol + diphosphate; (2E)-geranyl diphosphate + H2O = (2E)-geraniol + diphosphate; (2E)-geranyl diphosphate + H2O = (R)-linalool + diphosphate; ent-copalyl diphosphate = ent-kaur-16-ene + diphosphate
- Ent-copalyl diphosphate synthase 1, chloroplastic (EC 5.5.1.13), 1 protein: (2E,6E,10E)-geranylgeranyl diphosphate = ent-copalyl diphosphate
- Ent-kaurene oxidase 2 (EC 1.14.14.86), 1 protein: ent-kaur-16-ene + 3 reduced [NADPH--hemoprotein reductase] + 3 O2 = ent-kaur-16-en-19-oate + 3 oxidized [NADPH--hemoprotein reductase] + 4 H2O + 4 H(+); ent-kaur-16-ene + reduced [NADPH--hemoprotein reductase] + O2 = ent-kaur-16-en-19-ol + oxidized [NADPH--hemoprotein reductase] + H2O + H(+); ent-kaur-16-en-19-ol + reduced [NADPH--hemoprotein reductase] + O2 = ent-kaur-16-en-19-al + oxidized [NADPH--hemoprotein reductase] + 2 H2O + H(+); ent-kaur-16-en-19-al + reduced [NADPH--hemoprotein reductase] + O2 = ent-kaur-16-en-19-oate + oxidized [NADPH--hemoprotein reductase] + H2O + 2 H(+)
- Gibberellin 2-beta-dioxygenase 5 (EC 1.14.11.13), 1 protein: gibberellin A1 + 2-oxoglutarate + O2 = gibberellin A8 + succinate + CO2
- Ent-kaurenoic acid oxidase (EC 1.14.14.107), 1 protein: ent-kaur-16-en-19-oate + 3 reduced [NADPH--hemoprotein reductase] + 3 O2 = gibberellin A12 + 3 oxidized [NADPH--hemoprotein reductase] + 4 H2O + 4 H(+); ent-kaur-16-en-19-oate + reduced [NADPH--hemoprotein reductase] + O2 = ent-7alpha-hydroxykaur-16-en-19-oate + oxidized [NADPH--hemoprotein reductase] + H2O + H(+); ent-7alpha-hydroxykaur-16-en-19-oate + reduced [NADPH--hemoprotein reductase] + O2 = gibberellin A12 aldehyde + oxidized [NADPH--hemoprotein reductase] + 2 H2O + H(+); gibberellin A12 aldehyde + reduced [NADPH--hemoprotein reductase] + O2 = gibberellin A12 + oxidized [NADPH--hemoprotein reductase] + H2O + 2 H(+)
- Ent-copalyl diphosphate synthase 1 (EC 5.5.1.13), 1 protein: (2E,6E,10E)-geranylgeranyl diphosphate = ent-copalyl diphosphate
- Ent-copalyl diphosphate synthase 3 (EC 5.5.1.13), 1 protein: (2E,6E,10E)-geranylgeranyl diphosphate = ent-copalyl diphosphate
- ent-copalyl diphosphate synthase 2, chloroplastic (EC 4.2.-.-), 1 protein
- Ent-kaurene synthase, chloroplastic (EC 4.2.3.19), 1 protein: ent-copalyl diphosphate = ent-kaur-16-ene + diphosphate
- Gibberellin 20 oxidase 1 (EC 1.14.11.-), 1 protein: gibberellin A12 + 2 2-oxoglutarate + 3 O2 + H(+) = gibberellin A9 + 2 succinate + 3 CO2 + 2 H2O; gibberellin A12 + 2-oxoglutarate + O2 = gibberellin A15 + succinate + CO2; gibberellin A15 + 2-oxoglutarate + O2 = gibberellin A24 + succinate + CO2 + H2O; gibberellin A53 + 2-oxoglutarate + O2 = gibberellin A44 + succinate + CO2
- Gibberellin 20 oxidase 2 (EC 1.14.11.-), 1 protein: gibberellin A12 + 2 2-oxoglutarate + 3 O2 + H(+) = gibberellin A9 + 2 succinate + 3 CO2 + 2 H2O; gibberellin A12 + 2-oxoglutarate + O2 = gibberellin A15 + succinate + CO2; gibberellin A15 + 2-oxoglutarate + O2 = gibberellin A24 + succinate + CO2 + H2O; gibberellin A53 + 2-oxoglutarate + O2 = gibberellin A44 + succinate + CO2; gibberellin A12 + 3 2-oxoglutarate + 3 O2 = gibberellin A25 + 3 succinate + 3 CO2 + H2O + H(+)
- Gibberellin 20 oxidase 3 (EC 1.14.11.-), 1 protein: gibberellin A12 + 2 2-oxoglutarate + 3 O2 + H(+) = gibberellin A9 + 2 succinate + 3 CO2 + 2 H2O; gibberellin A12 + 3 2-oxoglutarate + 3 O2 = gibberellin A25 + 3 succinate + 3 CO2 + H2O + H(+); gibberellin A53 + 2 2-oxoglutarate + 3 O2 + H(+) = gibberellin A20 + 2 succinate + 3 CO2 + 2 H2O
- Gibberellin 20 oxidase 4 (EC 1.14.11.-), 1 protein: gibberellin A12 + 2 2-oxoglutarate + 3 O2 + H(+) = gibberellin A9 + 2 succinate + 3 CO2 + 2 H2O; gibberellin A53 + 2 2-oxoglutarate + 3 O2 + H(+) = gibberellin A20 + 2 succinate + 3 CO2 + 2 H2O
- Gibberellin 20 oxidase 5 (EC 1.14.11.-), 1 protein: gibberellin A12 + 2 2-oxoglutarate + 3 O2 + H(+) = gibberellin A9 + 2 succinate + 3 CO2 + 2 H2O; gibberellin A53 + 2 2-oxoglutarate + 3 O2 + H(+) = gibberellin A20 + 2 succinate + 3 CO2 + 2 H2O
- Gibberellin 2-beta-dioxygenase 3 (EC 1.14.11.13), 1 protein: gibberellin A1 + 2-oxoglutarate + O2 = gibberellin A8 + succinate + CO2
- Gibberellin 2-beta-dioxygenase 4 (EC 1.14.11.13), 1 protein: gibberellin A1 + 2-oxoglutarate + O2 = gibberellin A8 + succinate + CO2
- Gibberellin 2-beta-dioxygenase 6 (EC 1.14.11.13), 1 protein: gibberellin A1 + 2-oxoglutarate + O2 = gibberellin A8 + succinate + CO2
- Gibberellin 2-beta-dioxygenase 7 (EC 1.14.11.13), 1 protein: gibberellin A1 + 2-oxoglutarate + O2 = gibberellin A8 + succinate + CO2
- Gibberellin 2-beta-dioxygenase 8 (EC 1.14.11.13), 1 protein: gibberellin A1 + 2-oxoglutarate + O2 = gibberellin A8 + succinate + CO2
- Gibberellin 3-beta-dioxygenase 3 (EC 1.14.11.15), 1 protein: gibberellin A20 + 2-oxoglutarate + O2 = gibberellin A1 + succinate + CO2
- Gibberellin 3-beta-dioxygenase 4 (EC 1.14.11.15), 1 protein: gibberellin A20 + 2-oxoglutarate + O2 = gibberellin A1 + succinate + CO2
- Ent-kaurenoic acid oxidase 2 (EC 1.14.14.107), 1 protein: ent-kaur-16-en-19-oate + 3 reduced [NADPH--hemoprotein reductase] + 3 O2 = gibberellin A12 + 3 oxidized [NADPH--hemoprotein reductase] + 4 H2O + 4 H(+); ent-kaur-16-en-19-oate + reduced [NADPH--hemoprotein reductase] + O2 = ent-7alpha-hydroxykaur-16-en-19-oate + oxidized [NADPH--hemoprotein reductase] + H2O + H(+); ent-7alpha-hydroxykaur-16-en-19-oate + reduced [NADPH--hemoprotein reductase] + O2 = gibberellin A12 aldehyde + oxidized [NADPH--hemoprotein reductase] + 2 H2O + H(+); gibberellin A12 aldehyde + reduced [NADPH--hemoprotein reductase] + O2 = gibberellin A12 + oxidized [NADPH--hemoprotein reductase] + H2O + 2 H(+)
- Ent-kaurene oxidase, chloroplastic (EC 1.14.14.86), 1 protein: ent-kaur-16-ene + 3 reduced [NADPH--hemoprotein reductase] + 3 O2 = ent-kaur-16-en-19-oate + 3 oxidized [NADPH--hemoprotein reductase] + 4 H2O + 4 H(+); ent-kaur-16-ene + reduced [NADPH--hemoprotein reductase] + O2 = ent-kaur-16-en-19-ol + oxidized [NADPH--hemoprotein reductase] + H2O + H(+); ent-kaur-16-en-19-ol + reduced [NADPH--hemoprotein reductase] + O2 = ent-kaur-16-en-19-al + oxidized [NADPH--hemoprotein reductase] + 2 H2O + H(+); ent-kaur-16-en-19-al + reduced [NADPH--hemoprotein reductase] + O2 = ent-kaur-16-en-19-oate + oxidized [NADPH--hemoprotein reductase] + H2O + 2 H(+)
- Gibberellin 2-beta-dioxygenase (EC 1.14.11.13), 1 protein: gibberellin A1 + 2-oxoglutarate + O2 = gibberellin A8 + succinate + CO2
- Bifunctional ent-kaurene synthase (EC 4.2.3.19, 5.5.1.13), 1 protein: ent-copalyl diphosphate = ent-kaur-16-ene + diphosphate; (2E,6E,10E)-geranylgeranyl diphosphate = ent-copalyl diphosphate
- Gibberellin cluster GA4 desaturase (EC 1.3.-.-), 1 protein
- Geranylgeranyl pyrophosphate synthase 2 (EC 2.5.1.-, 2.5.1.1, 2.5.1.29, 2.5.1.10), 1 protein: isopentenyl diphosphate + dimethylallyl diphosphate = (2E)-geranyl diphosphate + diphosphate; isopentenyl diphosphate + (2E)-geranyl diphosphate = (2E,6E)-farnesyl diphosphate + diphosphate; isopentenyl diphosphate + (2E,6E)-farnesyl diphosphate = (2E,6E,10E)-geranylgeranyl diphosphate + diphosphate
- Cytochrome P450 monooygenase 1 (EC 1.-.-.-), 1 protein
- Cytochrome P450 monooygenase 2 (EC 1.-.-.-), 1 protein
- Cytochrome P450 monooygenase 3 (EC 1.-.-.-), 1 protein
- Ent-kaurene oxidase P450-4 (EC 1.14.14.86), 1 protein: ent-kaur-16-ene + 3 reduced [NADPH--hemoprotein reductase] + 3 O2 = ent-kaur-16-en-19-oate + 3 oxidized [NADPH--hemoprotein reductase] + 4 H2O + 4 H(+); ent-kaur-16-ene + reduced [NADPH--hemoprotein reductase] + O2 = ent-kaur-16-en-19-ol + oxidized [NADPH--hemoprotein reductase] + H2O + H(+); ent-kaur-16-en-19-ol + reduced [NADPH--hemoprotein reductase] + O2 = ent-kaur-16-en-19-al + oxidized [NADPH--hemoprotein reductase] + 2 H2O + H(+); ent-kaur-16-en-19-al + reduced [NADPH--hemoprotein reductase] + O2 = ent-kaur-16-en-19-oate + oxidized [NADPH--hemoprotein reductase] + H2O + 2 H(+)
- Ent-kaurene synthase 2, chloroplastic (EC 4.2.3.19), 1 protein: ent-copalyl diphosphate = ent-kaur-16-ene + diphosphate
- Ent-kaurene synthase 5, chloroplastic (EC 4.2.3.19), 1 protein: ent-copalyl diphosphate = ent-kaur-16-ene + diphosphate
- Ent-kaurene synthase TSP4, chloroplastic (EC 4.2.3.19), 1 protein: ent-copalyl diphosphate = ent-kaur-16-ene + diphosphate
